Ligand: izencitinib
Type: synthetic organic

Targets:
Janus kinase 1 [JAK1] (inhibitor, inhibition; pKi 10.0; human)
Janus kinase 2 [JAK2] (inhibitor, inhibition; pKi 10.0; human)
Janus kinase 3 [JAK3] (inhibitor, inhibition; pKi 7.0-9.0; human)
tyrosine kinase 2 [TYK2] (inhibitor, inhibition; pKi 9.0-10.0; human)